DYNC1I2: pathway-derived functional interactions
Reactome functional interaction network. Organism: Homo sapiens.

DYNC1I2 acts on [activation, same complex] HSP90AA1.
DYNC1I2 acts on [activation] AR, FKBP4, HSP90AB1, NR3C1, NR3C2, PGR, PTGES3.
DYNC1I2 acts on [catalysis] RAB8A.
DYNC1I2 is acted on by [activation] RAB18, RAB3GAP1, RAB3GAP2, SEPTIN2.
DYNC1I2 is acted on by [catalysis, same complex, shared input] PLK1.
DYNC1I2 is acted on by [catalysis, same complex] CDK1.
DYNC1I2 is acted on by [catalysis] CCNB1, CCNB2, ESPL1.
DYNC1I2 is functionally linked, without direction, to [same complex, same reaction, shared input] CDC42, DIAPH2.
DYNC1I2 is functionally linked, without direction, to [same complex, shared input] ACTR10, ACTR1A, AHCTF1, AHI1, AJUBA, ANK1, ANK2, ANK3, ARCN1, ARL13B, AURKB, B9D1, B9D2, BET1, BICD1, BIRC5, BORA, BUB1, BUB1B, BUB3, C2CD3, CAPZA1, CAPZA2, CAPZA3, CAPZB, CC2D2A, CD55, CD59, CDC20, CDCA5, CDCA8, CENPA, CENPC, CENPE, CENPF, CENPH, CENPI, CENPK, CENPL, CENPM, CENPN, CENPO, CENPP, CENPQ, CENPS, CENPT, CENPU, CEP164, CEP83, CEP89, CETN1, CFTR, CKAP5, CLASP1, CLASP2, CLIP1, COPA, COPB1, COPB2, COPE, COPG1, COPG2, COPZ1, COPZ2, DCTN1, DCTN2, DCTN3, DCTN4, DCTN5, DCTN6, DSN1, DYNC1H1, DYNC1LI1, DYNC1LI2, DYNLL1, DYNLL2, EML4, ERCC6L, FBF1, FOLR1, GALNT1, GALNT2, HDAC6, HMMR, IFT88, INCENP, INS, ITGB3BP, KDELR1, KIF18A, KIF2A, KIF2B, KIF2C, KNL1, KNTC1, MAD1L1, MAD2L1, MAPRE1, MARK4, MIS12, MKS1, MZT1, MZT2A, MZT2B, NDC80, NDE1, NDEL1, NEDD1, NME7, NPHP1, NPHP4, NSL1, NUDC, NUF2, NUMA1, NUP107, NUP133, NUP160, NUP37, NUP43, NUP85, NUP98, PAFAH1B1, PARK7, PCNT, PDS5A, PDS5B, PMF1, PPP1CC, RAB11A, RAB1B, RAB3IP, RAB6A, RAD21, RANBP2, RANGAP1, RCC2, RPGRIP1L, RPS27, RPS27A, SCLT1, SEC13, SEH1L, SGO1, SGO2, SKA1, SKA2, SMC1A, SMC3, SPC24.
DYNC1I2 is functionally linked, without direction, to [same complex, shared input] SPC25, SPDL1, SPTA1, SPTAN1, SPTB, SPTBN1, SPTBN2, SPTBN4, SPTBN5, STAG1, STAG2, TAOK1, TCTN1, TCTN2, TCTN3, TMED10, TMED2, TMED3, TMED7, TMED9, TMEM216, TMEM67, TPX2, TTBK2, TUBG1, TUBG2, TUBGCP2, TUBGCP3, TUBGCP4, TUBGCP5, TUBGCP6, UBA52, UBB, UBC, USO1, WAPL, XPO1, YKT6, ZW10, ZWILCH, ZWINT.
DYNC1I2 is functionally linked, without direction, to [same complex] AKAP9, ALMS1, AURKA, CCP110, CDK5RAP2, CEP131, CEP135, CEP152, CEP162, CEP192, CEP250, CEP290, CEP41, CEP43, CEP57, CEP63, CEP70, CEP72, CEP76, CEP78, CEP97, CETN2, CNTRL, CPAP, CSNK1D, CSNK1E, HAP1, HAUS1, HAUS2, HAUS3, HAUS4, HAUS5, HAUS6, HAUS7, HAUS8, HTT, IQCB1, KIF24, NEK2, NINL, ODF2, OFD1, PCM1, PLK4, PPP2R1A, PRKACA, PRKAR2B, SDCCAG8, SFI1, SSNA1, TUBA1A, TUBA4A, TUBB, TUBB1, TUBB2A, TUBB2B, TUBB3, TUBB4A, TUBB4B, TUBB6, TUBB8, YWHAE, YWHAG.
DYNC1I2 is functionally linked, without direction, to [shared input] AAAS, ACTR1B, COG1, COG2, COG3, COG4, COG5, COG6, COG7, COG8, DYNC1I1, GOLGA2, GOLGB1, GORASP1, HLA-DPA1, HLA-DPB1, HLA-DQA1, HLA-DQA2, HLA-DQB1, HLA-DQB2, HLA-DRA, HLA-DRB1, HLA-DRB3, HLA-DRB4, HLA-DRB5, KIF11, KIF15, KIF22, KIF23, KIF26A, KIF3A, KIF3B, KIF3C, KIF4A, KIF4B, KIF5A, KIFAP3, KLC1, KLC2, NDC1, NUP153, NUP155, NUP188, NUP205, NUP210, NUP214, NUP35, NUP42, NUP50, NUP54, NUP58, NUP62, NUP88, NUP93, OSBPL1A, POM121, POM121C, RAB7A, RACGAP1, RAE1, RILP, TMEM115, TPR.